Target: SERPINE2
Organism: Homo sapiens
Identifier: P07093
Protein name: Glia-derived nexin

Regulation collected from pathway and interaction resources:
1. SP1 (Transcription factor Sp1) induces transcription of SERPINE2 [ENCODE-distal, ExTRI, NTNU.Curated; PMID 21436258, 8268720, 8764573]
2. USF1 (Upstream stimulatory factor 1) induces transcription of SERPINE2 [ExTRI, HOCOMOCO, JASPAR, NTNU.Curated, RegNetwork, TRED, DoRothEA confidence C; PMID 11010817, 12235287]
3. AR (Androgen receptor) regulates transcription of SERPINE2 [HTRIdb; PMID 20610535]
4. ATF3 (Cyclic AMP-dependent transcription factor ATF-3) induces transcription of SERPINE2 [ExTRI, NTNU.Curated; PMID 21900211]
5. E2F1 (Transcription factor E2F1) represses transcription of SERPINE2 [ExTRI, NTNU.Curated; PMID 11559366]
6. E2F4 (Transcription factor E2F4) regulates transcription of SERPINE2 [HTRIdb; PMID 17531812]
7. EGR2 (E3 SUMO-protein ligase EGR2) induces transcription of SERPINE2 [ExTRI, NTNU.Curated; PMID 8268720]
8. EGR4 (Early growth response protein 4) induces transcription of SERPINE2 [ExTRI, NTNU.Curated; PMID 8268720]
9. FOXO3 (Forkhead box protein O3) induces transcription of SERPINE2 [ExTRI, NTNU.Curated; PMID 19608644]
10. NR0B2 (Nuclear receptor subfamily 0 group B member 2) induces transcription of SERPINE2 [NTNU.Curated; PMID 19887897]
11. PPARG (Peroxisome proliferator-activated receptor gamma) induces transcription of SERPINE2 [ExTRI, NTNU.Curated; PMID 10073956]
12. Transcription factors without a cited paper, each regulates transcription of SERPINE2: USF2 [JASPAR, RegNetwork, TRED, DoRothEA confidence C]
13. Binding partners, no direction known: COL4A6 [HPRD, SPIKE; PMID 8006028, 16189514]; F2 [HINT, HPRD; PMID 22618708, 12106474]

Intercellular roles and location: ecm regulator, extracellular, intracellular, secreted